Curated chemical-gene interactions, Comparative Toxicogenomics Database
Organism: Diopatra neapolitana

Effects on cell and tissue processes:
- [sodium arsenate affects regulation of glycogen metabolic process] which results in increased abundance of the compound, in Tissues (PMID 27349727)

Compound: Glycogen (MeSH D006003)
